Relations of Homo sapiens CBR1 in Comparative Toxicogenomics Database, through Pathway Commons
Pathway Commons computed the links between genes from records about chemicals. Many just mean that two genes share a chemical or a treatment in the cited papers.

CBR1 catalyses a step that follows the step catalysed by ABCB1 [PMID 9815696, 10617675, 12526924, 18579125, 18955043, 19204081 and 6 more]; ABCC1 [PMID 12088114, 15041471, 15498506, 18579125, 19204081, 20670211 and 3 more]; ABCG2 [PMID 18579125, 19204081, 20670211, 25541467, 30849340, 35972551]; NPC1 [PMID 16174794, 18579125, 19204081, 20670211, 25541467, 30849340].
CBR1 changes the state of MAPK1 [PMID 25818598]; MAPK3 [PMID 25818598]; MAPK8 [PMID 25818598]; MAPK9 [PMID 25818598]; NFKBIA [PMID 25818598]; RELA [PMID 25818598].
CBR1 controls consumption of 1,2-naphthoquinone [PMID 23295225]; 1,4-naphthoquinone [PMID 23295225]; 4-(N-nitrosomethylamino)-1-(3-pyridyl)butan-1-one [PMID 11306090]; 4-Benzoylpyridine [PMID 23295225]; 9,10-phenanthroquinone [PMID 21910479, 23295225, 29108775]; Clofop [PMID 27599626]; S-nitrosoglutathione [PMID 21256830]; daunorubicin [PMID 18579125, 19204081, 20670211, 23295225, 25541467, 30849340]; doxorubicin [PMID 18635746, 18755171, 19204081, 24064738]; hexane-2,3-dione [PMID 23295225, 25541467, 30849340]; isatin [PMID 23295225]; menadione [PMID 19061875, 23295225]; naphthalenes [PMID 21910479]; oxcarbazepine [PMID 25063510]; tiaprofenic acid [PMID 28322780].
CBR1 controls expression of IL1B [PMID 25818598]; IL6 [PMID 25818598]; NOS2 [PMID 25818598]; PTGS2 [PMID 25818598]; TNF [PMID 25818598].
CBR1 controls production of 13-dihydrodaunorubicin [PMID 20670211, 25541467].
CBR1 has its expression controlled by FGF2 [PMID 37664457]; HIF1A [PMID 24975222]; NOG [PMID 27188386].
CBR1 has its state changed by ABCB1 [PMID 15112361, 25526675, 25541467]; AQP7 [PMID 11972053, 32406909]; AQP9 [PMID 11972053, 19341753, 32406909]; AS3MT [PMID 28537708, 32406909]; CTSL [PMID 23968587, 32406909]; CYP1A2 [PMID 12814970, 25526675]; CYP1B1 [PMID 15479032, 25526675]; GSTO1 [PMID 16930657, 32406909]; NOS2 [PMID 23295225]; PNP [PMID 12928150, 19248796, 32406909]; SLC22A1 [PMID 24947867, 25526675, 25541467]; SLC22A6 [PMID 21244849, 25526675]; SLCO1A2 [PMID 24947867, 25526675, 25541467]; SLCO1B1 [PMID 16479312, 24947867, 25526675, 25541467, 32406909]; SLCO1B3 [PMID 24947867, 25526675, 25541467]; SLCO2A1 [PMID 24947867, 25526675, 25541467]; SLCO2B1 [PMID 24947867, 25526675, 25541467]; SLCO5A1 [PMID 24947867, 25526675, 25541467].
CBR1 is affected by 2-amino-14,16-dimethyloctadecan-3-ol [PMID 32044396]; Aloe emodin [PMID 35065925]; Arsenic Trioxide [PMID 22719067]; Bisphenol B [PMID 34186270]; CGP 52608 [PMID 28238834]; Dithiothreitol [PMID 21256830]; FR900359 [PMID 37730182]; Frangulin A [PMID 35065925]; Frangulin B [PMID 35065925]; Isoxanthohumol [PMID 30849340, 35065925]; Lactic Acid [PMID 30851411]; N(alpha)-methyl-L-tryptophan [PMID 31054353]; Piplartine; Resveratrol [PMID 24975222]; S-nitrosoglutathione [PMID 21256830, 23295225]; antimonite [PMID 32076005]; antimycin A [PMID 33512557]; aristolochic acid A [PMID 33212167]; arsenite(3-) [PMID 32076005, 32406909]; atrazine [PMID 22378314]; benzo[a]pyrene [PMID 19770486, 22531821, 25908611, 27901495, 32417428]; beta-naphthoflavone [PMID 17569794, 19737606]; bisphenol A [PMID 37567409]; bisphenol F [PMID 34186270]; butylated hydroxyanisole [PMID 23247010].
CBR1 is affected by carbamazepine [PMID 24752500]; chenodeoxycholic acid [PMID 32152650]; cisplatin [PMID 27392435]; coumestrol [PMID 19167446]; curcumin [PMID 25541467]; cyclosporin A [PMID 19770486, 20106945, 25562108, 32152650]; deguelin [PMID 33512557]; deoxycholic acid [PMID 32152650]; diclofenac [PMID 24752500]; dioxygen [PMID 24975222]; dorsomorphin [PMID 27188386]; doxorubicin [PMID 18755171]; emodin [PMID 35065925]; etacrynic acid [PMID 11306090]; fenpyroximate [PMID 33512557]; genistein [PMID 16705744, 34942354]; glycochenodeoxycholic acid [PMID 32152650]; glycocholic acid [PMID 32152650]; glycodeoxycholic acid [PMID 32152650]; ivermectin [PMID 32959892]; menadione [PMID 11306090]; methylmercury chloride [PMID 27188386]; nefazodone [PMID 32152650]; paracetamol [PMID 18246545, 22230336, 29067470]; phenobarbital [PMID 35881160].
CBR1 is affected by potassium chromate [PMID 22714537]; quercetin [PMID 11306090, 25541467]; rutin [PMID 11306090]; silver molecular entity [PMID 29703973]; sodium arsenite [PMID 20308225, 28595984, 34032870]; sophoraflavanone B [PMID 30849340]; tebufenpyrad [PMID 33512557]; testosterone enanthate [PMID 17440010]; triclosan; valproic acid [PMID 17292431, 23179753, 24935251, 25979313, 26272509, 27188386 and 1 more]; xanthohumol [PMID 30849340]; zoledronic acid [PMID 24714768].
CBR1 is in a complex with G3BP1; RORA.